Reaction: NADH + (2E)-geranial = (1R,5S)-carveol + NAD(+)
Not balanced or not checked.

The same reaction in each source database:
- ModelSEED: NAD + H+ + (+)-trans-Carveol = NADH + Geranial

Names: alcohol dehydrogenase [NAD(P)+]; ALCOHOL-DEHYDROGENASE-NADP+-RXN.c.metaexp.CPD-260_GERANIAL_NAD_NADH; alcohol dehydrogenase [NAD(P)]; alcohol:NAD(P)+ oxidoreductase; aldehyde reductase (NADPH/NADH); retinal reductase; alcohol dehydrogenase [NAD(P)(+)]
EC numbers: 1.1.1.71 (alcohol dehydrogenase [NAD(P)(+)])
Source identifiers: ModelSEED rxn36035
MetaNetX MNXR181370
